MIBiG BGC0002915: globomycin

Organism: Streptomyces sp. CA-278952 (NCBI taxon 2980556)
Biosynthetic class: NRPS, Type I; PKS, Type I
Locus: CP112880, positions 7220910-7263041. Evidence linking the locus to the compound: Heterologous expression [doi:10.1016/j.synbio.2023.02.001]
Annotation: completeness complete, quality high, entry pending.

Compounds
globomycin: C32H57N5O9, 655.4156 Da; class Depsipeptide, Lipopeptide; SMILES CCCCCCC1C(C(=O)N(C(C(=O)NC(C(=O)NC(C(=O)NC(C(=O)NCC(=O)O1)C(C)O)CO)C(C)CC)CC(C)C)C)C; structure evidence: Mass spectrometry [doi:10.7164/antibiotics.31.426, doi:10.1016/j.synbio.2023.02.001]; NMR [doi:10.1016/s0040-4020(03)00110-8]; database ids npatlas:NPA020063

Genes, in cluster order
N7925_31825 (WDG33727.1; 7350 aa, - strand): amino acid adenylation domain-containing protein. predicted role: biosynthetic; domain order PKS_AT - PKS_DH - PKS_KR - PCP - Condensation_LCL - AMP-binding - nMT - PCP - Condensation_LCL - AMP-binding - PCP - Condensation_LCL - AMP-binding - PCP - Condensation_LCL - AMP-binding - PCP - Condensation_LCL - AMP-binding - PCP - Thioesterase
N7925_31830 (530 aa, - strand): beta-ketoacyl synthase N-terminal-like domain-containing protein. predicted role: biosynthetic, additional; domain order PKS_Docking_Nterm - PKS_KS(Modular-KS)
N7925_31835 (WDG32593.1; 3274 aa, - strand): SDR family NAD(P)-dependent oxidoreductase. predicted role: biosynthetic; domain order PKS_KS(Hybrid-KS) - PKS_AT - ACP - PKS_KS(Modular-KS) - PKS_AT - PKS_DH - PKS_ER - PKS_KR - ACP - PKS_Docking_Cterm
lspA (N7925_31840, WDG32594.1; 173 aa, + strand): signal peptidase II. EC 3.4.23.36
N7925_31845 (WDG32595.1; 968 aa, - strand): non-ribosomal peptide synthetase. predicted role: biosynthetic; domain order AMP-binding - PCP
N7925_31850 (WDG32596.1; 274 aa, - strand): mycofactocin-coupled SDR family oxidoreductase. predicted role: biosynthetic, additional; domain order PKS_KR
N7925_31855 (WDG32597.1; 245 aa, - strand): alpha/beta fold hydrolase. predicted role: biosynthetic, additional; domain order Thioesterase

References: doi:10.1016/j.synbio.2023.02.001, doi:10.7164/antibiotics.31.426, doi:10.1016/s0040-4020(03)00110-8